Pathway figure: Schematic outline of the involvement of necroptosis in elimination of cells of the cardiovascular system and reported inhibition strategies based on necroptosis pathway
Paper: Necroptosis in cardiovascular disease - a new therapeutic target. Kartik Gupta, et al. J Mol Cell Cardiol. ;118:26-35. PMC5940532, F3
Candidate Homo sapiens genes, from OCR of the figure and alias matching: PPIL6, PPIE, PPIF, PPIL3, PPIAL4C, PPIL4, PPIAL4A, PCSK1, KRR1, MLKL, PPIL1, CWC27, PPWD1, RIPK3, PPIB, PPIAL4G, PPIA, PPIL2, APOE, PPIH, PPID, PPIC

Caption: Schematic outline of the involvement of necroptosis in elimination of cells of the cardiovascular system and reported inhibition strategies based on necroptosis pathway. A) Role of Nec1s in treatment of atherosclerosis in response to inflammation and necroptotic death of cells including macrophages and VSMCs. B) Ischemia-reperfusion related injury has been found to eliminate cardiomyocytes, notably via necroptotic machinery somewhat different from the conventional signaling pathway. C) Treatment of abdominal aortic aneurysms by Nec1s and potentially NSA by prevention of VSMC-necroptosis as a therapeutic strategy. ApoE−/−, apolipoprotein E knockout; Ldlr−/−, low-density lipoprotein receptor knockout; Mφ, macrophage; I/R, ischemia reperfusion; mPTP, mitochondrial permeability transition pore
